Curated chemical-gene interactions, Comparative Toxicogenomics Database
Organism: Spodoptera exigua

The compound results in increased expression of mRNA:
- GSTD1, GSTD2, GSTD3, GSTE1, GSTE10, GSTE11, GSTE12, GSTE14, GSTE6, GSTE7, GSTE8, GSTE9, GSTO1, GSTO2, GSTO3, GSTS3, GSTS6 (PMID 30857628)

Interactions in context:
- AHR protein results in decreased susceptibility to the compound (PMID 30610747)
- CNC protein inhibits the reaction [[Acetylcysteine results in decreased abundance of Reactive Oxygen Species] inhibits the reaction [the compound results in increased expression of GSTE6 mRNA]] (PMID 30857628)
- CNC protein promotes the reaction [the compound results in increased expression of GSTE6 mRNA] (PMID 30857628)
- CNC protein results in decreased susceptibility to the compound (PMID 30610747)
- CYP332A1 protein results in increased metabolism of and results in decreased susceptibility to the compound (PMID 32512455)
- GSTD3 mRNA results in decreased susceptibility to the compound (PMID 30610747)
- [Acetylcysteine results in decreased abundance of Reactive Oxygen Species] inhibits the reaction [the compound results in increased expression of GSTE6 mRNA] (PMID 30857628)
- GSTE6 mRNA results in decreased susceptibility to the compound (PMID 30610747)
- GSTO2 mRNA results in decreased susceptibility to the compound (PMID 30610747)

Effects on cell and tissue processes:
- the compound results in increased positive regulation of reactive oxygen species biosynthetic process, in Fat Body, Cell Line (PMID 30857628)

Compound: Chlorpyrifos (MeSH D004390)
